Reaction catalysed:
- 2 H2 + 2 oxidized [2Fe-2S]-[ferredoxin] + NAD(+) = 2 reduced [2Fe-2S]-[ferredoxin] + NADH + 3 H(+)
Rhea reactions: 2 H2 + 2 oxidized [2Fe-2S]-[ferredoxin] + NAD(+) = 2 reduced [2Fe-2S]-[ferredoxin] + NADH + 3 H(+) (RHEA:30279)
Cofactors recorded on its proteins: [2Fe-2S] cluster (3), [4Fe-4S] cluster (2), Fe(2+) (1), FMN (1)

Swiss-Prot proteins (3 in 1 organisms):
- Thermotoga maritima (strain ATCC 43589 / DSM 3109 / JCM 10099 / NBRC 100826 / MSB8): hydA (O52683), hydB (O52682), hydC (O52681)

This is EC 1.12.1.4, hydrogenase (NAD(+), ferredoxin).
Other names: bifurcating [FeFe] hydrogenase
Class: Oxidoreductases (EC 1.-.-.-) > Acting on hydrogen as donors (EC 1.12.-.-) > With NAD(+) or NADP(+) as acceptor (EC 1.12.1.-)
Comments:
- The enzyme, which contains either an [FeFe] cluster (H-cluster) or [NiFe] cluster, as well as multiple iron-sulfur clusters, uses flavin-based electron bifurcation to transfer electrons between H2 and both NAD(+) and ferredoxin.
- The enzyme from Thermotoga maritima works in the direction of evolving hydrogen as a means of eliminating excess reducing equivalents.
- The enzyme from the acetogenic bacterium Acetobacterium woodii drives the endergonic reduction of ferredoxin with H2 as the reductant by coupling it to the exergonic electron transfer from hydrogen to NAD(+).
